# Iopydol (USAN)
KEGG drug D04586

## Properties
  Formula: C8H9I2NO3
  Exact mass: 420.8672
  Mol weight: 420.97

## Efficacy
  Diagnostic aid (radiopaque medium, bronchographic)

## Interactions
  Drug interaction

## Classification
  Anatomical Therapeutic Chemical (ATC) classification > V VARIOUS > V08 CONTRAST MEDIA > V08A X-RAY CONTRAST MEDIA, IODINATED > V08AD Non-watersoluble X-ray contrast media > V08AD02 Iopydol

## Comment
  ATC code: V08AD02

## Cross-references
  CAS: 5579-92-0
  PubChem: 47206430
  LigandBox: D04586
  NIKKAJI: J8.001B
